Pathway: protein lipoylation via exogenous pathway
Organism: Saccharomyces cerevisiae (strain AWRI1631) (Baker's yeast)

Class: Protein modification

Sub-pathway: protein N(6)-(lipoyl)lysine from lipoate
Step 1 of 2: Putative lipoate-protein ligase A, gene AIM22, UniProt B5VLD2, EC 6.3.1.20
  L-lysyl-[lipoyl-carrier protein] + (R)-lipoate + ATP = N(6)-[(R)-lipoyl]-L-lysyl-[lipoyl-carrier protein] + AMP + diphosphate + H(+) [RHEA:49288]
  Function: Catalyzes both the ATP-dependent activation of exogenously supplied lipoate to lipoyl-AMP and the transfer of the activated lipoyl onto the lipoyl domains of lipoate-dependent enzymes.
Step 2 of 2: Putative lipoate-protein ligase A, gene AIM22, UniProt B5VLD2, EC 6.3.1.20
  L-lysyl-[lipoyl-carrier protein] + (R)-lipoate + ATP = N(6)-[(R)-lipoyl]-L-lysyl-[lipoyl-carrier protein] + AMP + diphosphate + H(+) [RHEA:49288]
